MNXR180209: TR_met288_c_p

Reaction: trans-Hexadec-2-enoyl-[acp] (MNXM728711) [side 1] = trans-Hexadec-2-enoyl-[acp] (MNXM728711) [side 2]
Mass and charge balanced. Transport between compartments.
Compounds:
- trans-Hexadec-2-enoyl-[acp] (MNXM728711; chebi:10729), C16H29OS*, charge 0, SMILES [*]SC(=O)/C=C/CCCCCCCCCCCCC

The same reaction in each source database:
- ModelSEED rxn32732 (TR_met288_c_p): (2E)-Hexadecenoyl-[acp] [inside] = (2E)-Hexadecenoyl-[acp] [outside]
